sphinganine(1+) (Homo sapiens): relations recorded in HumanCyc
These relations were computed from reaction records, so a cited paper may support only one of the underlying steps.

sphinganine(1+) is used to produce N-docosanoylsphinganine; N-eicosanoylsphinganine; N-hexacosanoylsphinganine; N-hexadecanoylsphinganine; N-octodecanoylsphinganine; N-tetracosanoylsphinganine; N-tetradecanoylsphinganine; sphinganine 1-phosphate(1-) [PMID 10751414].
sphinganine(1+) reacts with docosanoyl-CoA(4-); hexacosanoyl-CoA(4-); icosanoyl-CoA(4-); myristoyl-CoA(4-); palmitoyl-CoA(4-); stearoyl-CoA(4-); tetracosanoyl-CoA(4-).